Relations of Homo sapiens MAP3K2 in INOH, through Pathway Commons
The pairs below are inferred automatically from reactions and complexes. Any citations are for those, not for the pair itself. Where INOH names a whole class, such as kinases, every member is listed, tested or not.

MAP3K2 changes the state of AKT1 [PMID 13678960, 15996891, 16303314]; AKT2 [PMID 13678960, 15996891, 16303314]; AKT3 [PMID 13678960, 15996891, 16303314].
MAP3K2 controls phosphorylation of AKT1 [PMID 15996891, 16303314]; AKT2 [PMID 15996891, 16303314]; AKT3 [PMID 15996891, 16303314].